Src Family Kinases: A Potential Therapeutic Target for Acute Kidney Injury
Src Family Kinases: A Potential Therapeutic Target for Acute Kidney Injury. Nannan Li, et al. Biomolecules. 2022 Jul;12(7):984. PMC9312434, F3

Src family kinases and oxidative stress. Src kinase triggers STAT3, MAPK, Akt signaling pathway activation under ROS stimuli, thus promotes oxidative stress and apoptosis. Fyn promotes oxidative stress mainly by Nrf2. On the contrary, the activation of Lyn alleviates oxidative stress through the PI3K/Akt pathway. Abbreviations: GSK-3β: glycogen synthase kinase-3beta.

Candidate Homo sapiens genes, from OCR of the figure and alias matching: SRC, STAT3, GSK3B, LYN
